MNXR106068: Resistance-Nodulation-Cell Division (RND)

Reaction: hydrogencarbonate [side 1] + S-glutathionyl-ethacrynic-acid [side 1] + taurolithocholate [side 2] = hydrogencarbonate [side 2] + S-glutathionyl-ethacrynic-acid [side 2] + taurolithocholate [side 1]
Mass and charge balanced. Transport between compartments.
Compounds:
- hydrogencarbonate (MNXM1094693; chebi:17544), CHO3, charge -1, SMILES [H]OC(=O)[O-]
- S-glutathionyl-ethacrynic-acid (MNXM162248; biggM:HC02201), C23H27Cl2N3O9S, charge 0, SMILES C=C(CC)C(=O)C1=C(Cl)C(Cl)=C(OCC(=O)SC[C@H](NC(=O)CC[C@H](N)C(=O)O)C(=O)NCC(=O)O)C=C1
- taurolithocholate (MNXM731413; chebi:17179), C26H44NO5S, charge -1, SMILES C[C@H](CCC(=O)NCCS(=O)(=O)[O-])[C@H]1CC[C@H]2[C@@H]3CC[C@@H]4C[C@H](O)CC[C@]4(C)[C@H]3CC[C@]12C
EC numbers: 2.A.60.1.14

The same reaction in each source database:
- BiGG r2171 (Resistance-Nodulation-Cell Division (RND)): Bicarbonate [extracellular] + Taurolithocholate [cytosol] + S-glutathionyl-ethacrynic-acid [extracellular] = Bicarbonate [cytosol] + Taurolithocholate [extracellular] + S-glutathionyl-ethacrynic-acid [cytosol]
